MNXR200490: reaction in the MetaNetX namespace

Reaction: 22-oxo-26-aminocholesterol + H(+) + NADPH = (22R)-22-hydroxy-26-aminocholesterol + NADP(+)
Mass and charge balanced.
Compounds:
- 22-oxo-26-aminocholesterol (MNXM1560125; metacycM:CPD-26584), C27H46NO2, charge 1, SMILES CC(C[NH3+])CCC(=O)[C@@H](C)[C@H]1CC[C@H]2[C@@H]3CC=C4C[C@@H](O)CC[C@]4(C)[C@H]3CC[C@]12C
- H(+) (MNXM1; mnx:PROTON), H, charge 1, SMILES [H+]
- NADPH (MNXM738702; chebi:57783), C21H26N7O17P3, charge -4, SMILES NC(=O)C1=CN([C@@H]2O[C@H](COP(=O)([O-])OP(=O)([O-])OC[C@H]3O[C@@H](N4C=NC5=C4N=CN=C5N)[C@H](OP(=O)([O-])[O-])[C@@H]3O)[C@@H](O)[C@H]2O)C=CC1
- (22R)-22-hydroxy-26-aminocholesterol (MNXM1560127; metacycM:CPD-26586), C27H48NO2, charge 1, SMILES CC(C[NH3+])CC[C@@H](O)[C@@H](C)[C@H]1CC[C@H]2[C@@H]3CC=C4C[C@@H](O)CC[C@]4(C)[C@H]3CC[C@]12C
- NADP(+) (MNXM5; chebi:58349), C21H25N7O17P3, charge -3, SMILES NC(=O)C1=CC=C[N+]([C@@H]2O[C@H](COP(=O)([O-])OP(=O)([O-])OC[C@H]3O[C@@H](N4C=NC5=C4N=CN=C5N)[C@H](OP(=O)([O-])[O-])[C@@H]3O)[C@@H](O)[C@H]2O)=C1
EC numbers: 1.1.1

The same reaction in each source database:
- MetaCyc RXN-24033: (22R)-22-hydroxy-26-aminocholesterol + NADP+ => 22-oxo-26-aminocholesterol + NADPH + H+
